Reaction: NADPH + Pteridine reductase <-> Enzyme-ligand complex (SABIO-RK)

Leishmania tarentolae: pteridine reductase (EC 1.5.1.33), PTR1 (P42556). Source: Mutant PTR1 proteins from Leishmania tarentolae: comparative kinetic properties and active-site labeling (PMID 10415124).
  - NADPH + Pteridine reductase => Enzyme-ligand complex